Reaction: propanoate (MNXM1094052) [side 1] + acetate (MNXM26) [side 2] = propanoate (MNXM1094052) [side 2] + acetate (MNXM26) [side 1]
Mass and charge balanced. Transport between compartments.
Compounds:
- propanoate (MNXM1094052; chebi:17272), C3H5O2, charge -1, SMILES CCC(=O)[O-]
- acetate (MNXM26; chebi:30089), C2H3O2, charge -1, SMILES CC(=O)[O-]

The same reaction in each source database:
- BiGG: Acetate [cytosol] + Propionate (n-C3:0) [extracellular] = Propionate (n-C3:0) [cytosol] + Acetate [extracellular]
- VMH: Acetate [extracellular] + Propionate [cytosol] => Acetate [cytosol] + Propionate [extracellular]

Names: Major Facilitator(MFS)
EC numbers: 2.A.1.13.1
Source identifiers: BiGG r2111, VMH r2111
MetaNetX MNXR106013
